Regulatory module: Module M39: sporulation resulting in formation of a cellular spore
Species: Bacillus subtilis subsp. subtilis str. 168
Database: Abasy Atlas
Enriched processes: sporulation resulting in formation of a cellular spore (GO:0030435, q = 1.8e-05)
Method: natural decomposition of the regulatory network into locally independent modules

Genes:
- cgeA: spore maturation protein CgeA
- cgeB: spore maturation protein CgeB
- cotB: spore coat protein B
- cotG: spore coat protein G
- cotH: inner spore coat protein H
- cotX: spore coat protein X
- cotY: spore coat protein Y
- cotZ: spore coat protein Z
- spoVIF: sporulation-specific transcription factor SpoVIF
- ylbO: hypothetical protein
- ynzH
- ywrJ: hypothetical protein
